Tretinoin (part 1 of 2)
Rattus norvegicus, Comparative Toxicogenomics Database, MeSH D014212

Tretinoin results in increased expression of mRNA:
- Aasdh, Abcc4, Abhd15, Abtb3, Ackr3, Adora2b, Aen, Agfg1, Aif1l, Akr1b15, Alpk3, Alx3, Antkmt, Arg1, Arhgap28, Arhgap8, Arhgap9, Arsi, Asap1, Atoh8, Atp2c2, B4galt5, Bard1, Baz1a, Syt17, Blm, Bst2, C11h3orf70, Prmt2ip, Camsap2, Ca8, Ccdc6, Ccl20, Ccn2, Ccnd2, Cd209f, Cd38, Cd82, Cdk18, Cdt1, Cdx1, Cfap97, Cfl2, Chrna3, Chst8, Cldn4, Clip2, Cmbl, Cmip, Cnksr3, Cox17, Crlf1, Cryge, Csn3, Cyp2u1, Dact1, Dact2, Dapk1, Dcdc2a, Dennd2d, Dhcr24, Dhrs3, Dio3, Dkk3, Dlx5, Dram1, Dsc2, Dusp14, Dusp2, Dusp5, Dusp9, Dync1i1, Dzip1l, Enpp1, Entpd3, Epb41l4a, Epo, Fads3, Fam169a, Fam89a, Fblim1, Fgf18, Fgfbp3, Flrt3, Foxp1, Frk, Fuom, Gask1b, Gata6, Gbx2, Ggt1, Gja4, Gli1, Glipr1, Glis2, Gmip, Gpr68, Gprc5a, Gria3, Grsf1, Gse1, Gspt2, Hadh, Hapln3, Hexb, Hip1r, Hnf1b, Hoxa3, Hoxa5, Hpcal1, Hpdl, Hpn, Hsd3b2, Hspa5, Hsph1, Ier3, Igdcc3, Ipo13, Irak3, Irf6, Itga3, Itpr3, Kank1, Kcne1, Kdm6b, Klhl23, L1cam, Leo1, Lhfpl2, Lhx1, Llgl2, Lpar3, Lrp4, Lrrk1, Lsp1, Map3k6, Mbnl2, Mecom, Meis1, Meis2, Mettl14, Mmgt2, Mmp15, Mmp2, Mmp9, Morc2, Mthfd1l, Napsa, Nucleolin, Ncoa3 (PMID 20488242)
- Ndnf, Ndrg2, Nedd9, Nfe2l2, Ngfr, Nol4l, Nol8, Nptx2, Nqo2, Nt5m, Ntrk1, Olfml2a, Olfml3, Orc1, Otud7b, Parp16, Pbx2, Pbx4, Pcdh1, Pdcl3, Pde2a, Pdlim1, Pgpep1, Pik3ap1, Pip5k1b, Pkp2, Plat, Plekha4, Plekhb1, Polr1b, Ppargc1b, Ppm1h, Ppp1r13b, Ppp1r3a, Prickle1, Prickle2, Psph, Pter, Ptgis, Ptgr3, Rab11fip4, Rab38, Rai1, Rap1gap, Rasd1, Rbks, Rbm19, Rbpms, Resf1, Ret, Rflna, Rig1, Rin2, Ripply3, Rnd1, S100pbp, Sc5d, Scd, Selenbp1, Septin4, Serping1, Sfrp2, Sh3gl3, Slc22a3, Slc34a2, Slc6a8, Smap2, Smoc1, Socs5, Spire2, Spred2, Spsb4, Stk10, Stra6, Styxl2, Sulf2, SULT1C1, Tagln2, Tgfa, Tgm2, Them4, Tiparp, Tle3, Tmem119, Tmem176b, Cdc50b, Tmem59l, Tmem62, Tnfrsf9, Tns4, Trak1, Trh, Tp53i13, Trps1, Tshz1, Tubb2b, Usp25, Usp36, Usp46, Vamp8, Vars2, Vezf1, Wfdc10a, Wfikkn1, Yeats2, Zfhx3, Zfp618, Zfp703 (PMID 20488242)
- Anxa1, Cask, Casq2, Cdh1, Col10a1, Col1a2, Cyp2d2, Cyp2e1, Cyp3a9, Cyp7a1, Dcn, Ddit3, Eif2s1, Eif4e, Eif5, Fn1, Gapdh, Hnf4a, Hprt1, Igf2, Itga9, Junb, Lama5, Lum, Mmp13, Nexn, Nfia, Pecam1, Pold3, Ppard, Rps7, Rxra, S100a4, Serpinh1, Slc2a4, Sparc, Tf, Tgfbr2, Ube2n, Ube2v2, Ugt2b, Vldlr (PMID 24977338)
- Col4a1, Kit, Lmnb1, Stra8 (PMID 17303670)
- Gap43, Rarb, Rxrb, Rxrg (PMID 15708448)
- Acta2, Mfn2, Tagln (PMID 17151820)
- Aldh1a3, Rara, Rbp1 (PMID 26672737)
- Cebpb, Pparg (PMID 14568882)
- Fgf10, Ttf1 (PMID 15328022)
- Il2, Lbp (PMID 16309824)
- Nr0b1, Wnt4 (PMID 30329139)
- Nr0b2, Nr1h4 (PMID 21274875)
- Pth1r, Pthlh (PMID 20857298)
- Adm (PMID 22262565)
- Alpl (PMID 10022522)
- Apoa1 (PMID 7556148)
- Bcl2l1 (PMID 26915917)
- Cacna1c (PMID 23056435)
- Cd1d1 (PMID 17392484)
- Crabp2 (PMID 16946489)
- Cyp26a1 (PMID 17185629)
- Cyp26b1 (PMID 14592467)
- Eln (PMID 16033655)
- Foxl2 (PMID 30476341)
- Fth1 (PMID 22154532)
- Gh1 (PMID 10720163)
- Gja1 (PMID 22325386)
- Hoxa1 (PMID 16989981)
- Lrat (PMID 21138835)
- P2rx2 (PMID 16638968)
- Pck1 (PMID 17320364)
- Plp1 (PMID 19450544)
- Ppp1r1b (PMID 16026464)
- Rbp2 (PMID 19409899)
- Serpinf1 (PMID 15051476)
- Slc27a1 (PMID 10777552)

Tretinoin results in decreased expression of mRNA:
- Abhd10, Abra, Apbb1, Armcx3, Asb12, B3gnt2, Btg2, C6, Carhsp1, Cavin3, Cbln1, Cd200, Cdh11, Cited2, Cnrip1, Crhbp, Cx3cl1, Cxcl12, Ddit4, Defb4, Dnase1l1, Efna1, Egr2, Ehbp1, Emp2, Enpp2, Eomes, Fgf2, Foxo4, Frzb, Gfra2, Gimap5, Gja5, Glrx, Gnb4, Gpha2, Ackr5, Gpr50, Gsdmd, Hand1, Hes3, Hey1, Hlx, Hspa12b, Hspb8, Ier5, Il15, Inka1, Isl1, Itm2b, Itm2c, Jag1, Kazald1, Kcne3, Kcnmb4, Kcns3, Lck, Lgi1, Lhx5, Lrp11, Lrrc17, Ly6c, Mafb, Man1a1, Mgst1, Mylip, Nab2, Ncald, Nfatc4, Nkx6-2, Nos1ap, Nptx1, Nrarp, Nrtn, Nsg2, Ntf4, Otud1, Otx2, Pabir2, Pax9, Pde11a, Pdyn, Pea15, Phf19, Pitx2, Pou3f1, Prmt2, Prnp, Procr, Prxl2a, Ptpro, Pttg1ip, Radil, Ramp2, Rassf4, Rdh10, Rgs17, Rgs3, Rgs4, Rnf39, Rprm, Rragb, Rras, Rtn2, Serinc2, Sft2d2, Slc26a3, Slc40a1, Slc49a4, Slc66a3, Sphk1, Spsb2, Ss18l1, Syk, Tagln3, Tax1bp3, Tdrd7, Tmcc3, Tmem163, Tmem45a, Tpd52l1, Tspan2, Ttll1, Tubb3, Tyro3, Vgll2, Vwc2, Zfyve1, Zfyve27, Zhx2, Zfp467 (PMID 20488242)
- Abcd3, Ago2, Agrn, Foxo1, Hsph1, Ina, Krt18, Krt8, Map2, Myl3, Ndst1, Slc12a5, Smarca4, Tgfbr1, Top2b, Tp53bp1 (PMID 24977338)
- Acta2, Ccl2, Cebpd, Col1a1, Fos, Icam1, Il1b, Jun, Pdgfb, Tgfb1, Tnf (PMID 12969142)
- Gclc, Gclm, Gsr, Gsto1, Gsto2, Nqo1, Txnrd1, Txnrd2 (PMID 30267739)
- Dlx1, Hoxa10, Hoxc10, Hoxd10 (PMID 22262565)
- Col2a1, Pitx1, Sox9 (PMID 23810783)
- Ddx4, Pou5f1, Star (PMID 30476341)
- Ireb2, Tfrc (PMID 22154532)
- Krt19, Mmp2 (PMID 21274875)
- Snrnp70, Srsf1 (PMID 10022522)
- Bco1 (PMID 16699835)
- Col1a2 (PMID 15234273)
- Cyp17a1 (PMID 14960491)
- Ddx17 (PMID 10718294)
- Gfra1 (PMID 17303670)
- Hand2 (PMID 16619265)

Tretinoin results in increased expression of protein:
- Igf1r, Igf2r, Insr (PMID 21433279)
- Aldh1a3, Rxra (PMID 26672737)
- Cebpb, Pparg (PMID 14568882)
- Dlg4, Map2 (PMID 16944780)
- Dmrt1, Foxl2 (PMID 30329139)
- Dusp1, Rara (PMID 16043492)
- Fgfr1, Spp1 (PMID 15389522)
- Mfn2, Tagln (PMID 17151820)
- Nphs1, Nphs2 (PMID 15954902)
- Pth1r, Pthlh (PMID 20857298)
- Rarb, Rxrb (PMID 11171635)
- Acta2 (PMID 11675954)
- Bcl2l1 (PMID 26915917)
- Ccn2 (PMID 21258935)
- Gap43 (PMID 15708448)
- Il2 (PMID 16309824)
- Keap1 (PMID 30267739)
- Mapt (PMID 17130476)
- Nrl (PMID 16854989)
- P2rx2 (PMID 16638968)
- Ptgs2 (PMID 16847436)
- Slc1a1 (PMID 19450544)
- Slc2a4 (PMID 16273324)
- Stim1 (PMID 17090780)
- Tnni3 (PMID 25203460)

Tretinoin results in decreased expression of protein:
- Gclc, Gclm, Gsr, Gsto1, Nfe2l2, Nqo1, Txnrd1 (PMID 30267739)
- Ccnd3, Ccne1, Cdk2, Cdk4, Cdk6 (PMID 11675954)
- Col2a1, Pitx1, Sox9 (PMID 23810783)
- Bcl2, Tp53 (PMID 17962954)
- Edn1, Hand2 (PMID 16619265)
- Gfap, Nes (PMID 16944780)
- Gstp1, Myc (PMID 1917145)
- Actg2 (PMID 16043492)
- Alb (PMID 16092084)
- Cebpd (PMID 12969142)
- Fgfr2 (PMID 15389522)

Tretinoin affects the expression of mRNA:
- Crabp2, Gli1, Hoxa9, Pbx1, Pbx2, Rbp1, Rdh10, Scpep1 (PMID 22262565)
- Esr1 (PMID 11751013)

Tretinoin results in increased activity of protein:
- Alpl (PMID 10567916)
- Cat (PMID 16479320)
- Rac1 (PMID 17130476)
- Slc1a1 (PMID 19450544)

Tretinoin affects the localization of protein:
- Rara, Rxra, Rxrb (PMID 17078027)
- Cdkn1b (PMID 16618747)

Tretinoin results in increased phosphorylation of protein:
- Mapk1, Mapk3 (PMID 19635392)
- Cdkn1b (PMID 16618747)

Tretinoin results in increased expression of mRNA alternative form:
- Rarb, Slc1a1 (PMID 19450544)
- Pdgfrb (PMID 17303670)

Tretinoin affects the activity of protein:
- Il1a, Ptgs2 (PMID 16847438)

Tretinoin analog results in increased expression of mRNA:
- Crabp2 (PMID 16946489)

Tretinoin results in decreased susceptibility to protein:
- Fgf2 (PMID 11675954)

Tretinoin affects the expression of protein:
- Gh1 (PMID 1630583)

Tretinoin results in decreased phosphorylation of protein:
- Snrnp70 (PMID 10022522)

Tretinoin results in decreased expression of mRNA alternative form:
- Srsf1 (PMID 10022522)

Interactions in context:
- Tretinoin inhibits the reaction [Doxorubicin results in increased expression of ACTA2 mRNA] (PMID 20493835)
- Tretinoin inhibits the reaction [AGT protein results in increased expression of TGFB1 protein] (PMID 16539842)
- Tretinoin inhibits the reaction [AGT protein results in increased secretion of COL3A1 protein] (PMID 16539842)
- AHR protein promotes the reaction [CYP2C6 protein results in increased hydroxylation of Tretinoin] (PMID 14623888)
- [2-(2-amino-3-methoxyphenyl)-4H-1-benzopyran-4-one co-treated with Tretinoin] results in decreased phosphorylation of AKT1 protein (PMID 25203460)
- [2-(4-morpholinyl)-8-phenyl-4H-1-benzopyran-4-one co-treated with Tretinoin] results in decreased phosphorylation of AKT1 protein (PMID 25203460)
- [Hydrogen Peroxide co-treated with Tretinoin] results in increased phosphorylation of AKT1 protein (PMID 25203460)
- [Quercetin co-treated with Tretinoin] affects the phosphorylation of AKT1 protein (PMID 25203460)
- Quercetin inhibits the reaction [[Hydrogen Peroxide co-treated with Tretinoin] results in increased phosphorylation of AKT1 protein] (PMID 25203460)
- [nitrofen co-treated with Tretinoin] results in increased expression of AKT2 mRNA (PMID 20623292)
- ALDH1A1 protein results in increased chemical synthesis of Tretinoin (PMID 17497177, 21138835)
- [DHRS9 protein affects the expression of ALDH1A1 mRNA] which affects the chemical synthesis of Tretinoin (PMID 21138835)
- [DHRS9 protein affects the expression of ALDH1A1 protein] which affects the chemical synthesis of Tretinoin (PMID 21138835)
- ALDH1A2 protein results in increased chemical synthesis of Tretinoin (PMID 21138835)
- ALDH1A3 protein results in increased chemical synthesis of Tretinoin (PMID 21138835)
- Tretinoin promotes the reaction [nitrofen results in increased expression of ALDH1A3 mRNA] (PMID 26672737)
- EGF protein inhibits the reaction [Tretinoin results in increased activity of ALPL protein] (PMID 11171635)
- IL1B protein promotes the reaction [Tretinoin results in increased expression of ALPL mRNA] (PMID 11171635)
- IL1B protein promotes the reaction [Tretinoin results in increased expression of and results in increased activity of ALPL protein] (PMID 11171635)
- IL2 protein inhibits the reaction [Tretinoin results in increased activity of ALPL protein] (PMID 11171635)
- IL4 protein inhibits the reaction [Tretinoin results in increased activity of ALPL protein] (PMID 11171635)
- IL5RA protein inhibits the reaction [Tretinoin results in increased activity of ALPL protein] (PMID 11171635)
- Tosylphenylalanyl Chloromethyl Ketone inhibits the reaction [Tunicamycin inhibits the reaction [Tretinoin results in increased activity of ALPL protein]] (PMID 10567916)
- Tretinoin results in increased expression of and results in increased N-linked glycosylation of ALPL protein (PMID 10567916)
- Tunicamycin inhibits the reaction [Tretinoin results in increased activity of ALPL protein] (PMID 10567916)
- [fenofibric acid co-treated with Tretinoin] results in increased expression of APOA1 mRNA (PMID 7556148)
- fenofibric acid inhibits the reaction [Tretinoin results in increased expression of APOA1 mRNA] (PMID 7556148)
- Tretinoin inhibits the reaction [Vitamin A affects the expression of APP mRNA] (PMID 16530976)
- Tretinoin inhibits the reaction [Vitamin A affects the expression of BACE mRNA] (PMID 16530976)
- Tretinoin inhibits the reaction [Isoproterenol results in increased expression of BAX mRNA] (PMID 32007421)
- Mifepristone promotes the reaction [Tretinoin results in increased expression of BCL2L1 mRNA] (PMID 26915917)
- CAMK2B protein promotes the reaction [Tretinoin results in increased phosphorylation of MAPK1 protein] (PMID 19635392)
- CAMK2B protein promotes the reaction [Tretinoin results in increased phosphorylation of MAPK3 protein] (PMID 19635392)
- DDAH2 protein promotes the reaction [Tretinoin inhibits the reaction [cobaltous chloride results in increased activity of CASP3 protein]] (PMID 19156866)
- [Quercetin co-treated with Tretinoin] results in increased cleavage of CASP3 protein (PMID 25203460)
- Tretinoin inhibits the reaction [cobaltous chloride results in increased activity of CASP3 protein] (PMID 19156866)
- Tretinoin inhibits the reaction [Doxorubicin results in increased activity of CASP3 protein] (PMID 26915917)
- Tretinoin inhibits the reaction [Isoproterenol results in decreased activity of CAT protein] (PMID 32007421)
- Tretinoin inhibits the reaction [Puromycin Aminonucleoside results in increased expression of CCL2 protein] (PMID 12813006)
- Tretinoin inhibits the reaction [nitrofen results in decreased expression of CCN2 mRNA] (PMID 21258935)
- Tretinoin inhibits the reaction [nitrofen results in decreased expression of CCN2 protein] (PMID 21258935)
- Tretinoin inhibits the reaction [sodium arsenite results in decreased expression of CCND1 mRNA] (PMID 21964460)
- Tretinoin inhibits the reaction [sodium arsenite results in decreased expression of CCND1 protein] (PMID 21964460)
- Tretinoin inhibits the reaction [FGF2 protein results in increased expression of CCND3 mRNA] (PMID 11675954)
- Tretinoin inhibits the reaction [FGF2 protein results in increased expression of CCNE1 mRNA] (PMID 11675954)
- Tretinoin promotes the reaction [Lipopolysaccharides results in increased expression of CD14 mRNA] (PMID 16309824)
- Tretinoin affects the reaction [Doxorubicin results in increased expression of CD2AP mRNA] (PMID 16636307)
- Tretinoin inhibits the reaction [Doxorubicin results in increased expression of CD2AP protein] (PMID 16636307)
- Tretinoin inhibits the reaction [sodium arsenite results in decreased expression of CDK1 protein] (PMID 21964460)
- Tretinoin inhibits the reaction [FGF2 protein results in increased expression of CDK2 mRNA] (PMID 11675954)
- Tretinoin inhibits the reaction [FGF2 protein results in increased expression of CDK4 mRNA] (PMID 11675954)
- Tretinoin inhibits the reaction [sodium arsenite results in decreased expression of CDK4 mRNA] (PMID 21964460)
- Tretinoin inhibits the reaction [FGF2 protein results in increased expression of CDK6 mRNA] (PMID 11675954)
- Tretinoin inhibits the reaction [nitrofen results in decreased expression of CRISPLD2 mRNA] (PMID 21069352)
- Tretinoin inhibits the reaction [nitrofen results in decreased expression of CRISPLD2 protein] (PMID 21069352)
- CYP1A1 protein promotes the reaction [Tetrachlorodibenzodioxin affects the abundance of Tretinoin] (PMID 12851740)
- Lipopolysaccharides inhibits the reaction [Tretinoin results in increased expression of CYP26A1 mRNA] (PMID 17185629)
- [R 115866 results in decreased activity of CYP26A1 protein] which results in increased abundance of Tretinoin (PMID 17510468)
- CYP26B1 protein results in increased degradation of Tretinoin (PMID 21138835, 27899881)
- Lipopolysaccharides inhibits the reaction [Tretinoin results in increased expression of CYP26B1 mRNA] (PMID 17185629)
- [R 115866 results in decreased activity of CYP26B1 protein] which results in increased abundance of Tretinoin (PMID 17510468)
- CYP2C6 protein results in increased hydroxylation of Tretinoin (PMID 14623888)
- [Tretinoin co-treated with Ursodeoxycholic Acid] results in decreased expression of CYP7A1 mRNA (PMID 21274875)
- Tretinoin inhibits the reaction [cobaltous chloride results in decreased expression of DDAH2 mRNA] (PMID 19156866)
- Tretinoin inhibits the reaction [cobaltous chloride results in decreased expression of DDAH2 protein] (PMID 19156866)
- DHRS9 protein results in increased chemical synthesis of Tretinoin (PMID 21138835)
- Tretinoin inhibits the reaction [Ethinyl Estradiol results in decreased expression of ESR1 mRNA] (PMID 17161848)
- Tretinoin inhibits the reaction [sodium arsenite results in decreased expression of ESR1 mRNA] (PMID 21964460)
- Tretinoin inhibits the reaction [sodium arsenite results in decreased expression of ESR1 protein] (PMID 21964460)
- Tretinoin inhibits the reaction [Puromycin Aminonucleoside results in increased expression of FN1 protein] (PMID 12813006)
- mono-(2-ethylhexyl)phthalate inhibits the reaction [Tretinoin results in increased expression of FOXL2 mRNA] (PMID 30476341)
- Tretinoin inhibits the reaction [sodium arsenite results in decreased expression of FSHB protein] (PMID 21964460)
- Ro 41-5253 inhibits the reaction [Tretinoin results in increased expression of FTH1 mRNA] (PMID 22154532)
- Tretinoin promotes the reaction [NGF protein results in increased expression of GAP43 mRNA] (PMID 28385489)
- Pentetic Acid promotes the reaction [Tretinoin promotes the reaction [Triiodothyronine results in increased expression of GH1 mRNA]] (PMID 10720163)
- Pentetic Acid promotes the reaction [Tretinoin results in increased expression of GH1 mRNA] (PMID 10720163)
- Pentetic Acid promotes the reaction [Triiodothyronine promotes the reaction [Tretinoin results in increased expression of GH1 mRNA]] (PMID 10720163)
- Tretinoin promotes the reaction [Triiodothyronine results in increased expression of GH1 mRNA] (PMID 10720163)
- Triiodothyronine promotes the reaction [Tretinoin results in increased expression of GH1 mRNA] (PMID 10720163)
- Zinc inhibits the reaction [Pentetic Acid promotes the reaction [Tretinoin promotes the reaction [Triiodothyronine results in increased expression of GH1 mRNA]]] (PMID 10720163)
- Zinc inhibits the reaction [Pentetic Acid promotes the reaction [Tretinoin results in increased expression of GH1 mRNA]] (PMID 10720163)
- Zinc inhibits the reaction [Pentetic Acid promotes the reaction [Triiodothyronine promotes the reaction [Tretinoin results in increased expression of GH1 mRNA]]] (PMID 10720163)
- Tretinoin promotes the reaction [Dexamethasone results in increased expression of GHRH mRNA] (PMID 17090972)
- Tretinoin inhibits the reaction [nitrofen results in decreased expression of GJA1 mRNA] (PMID 22325386)
- Tretinoin inhibits the reaction [Isoproterenol results in decreased activity of GSR protein] (PMID 32007421)
- cyclo(Trp-Asp-Pro-Val-Leu) inhibits the reaction [Tretinoin results in decreased expression of HAND2 mRNA] (PMID 16619265)
- cyclo(Trp-Asp-Pro-Val-Leu) inhibits the reaction [Tretinoin results in decreased expression of HAND2 protein] (PMID 16619265)
- Tretinoin inhibits the reaction [nitrofen results in decreased expression of ICAM1 mRNA] (PMID 18280292)
- Tretinoin inhibits the reaction [nitrofen results in decreased expression of ICAM1 protein] (PMID 18280292)
- Tretinoin inhibits the reaction [Lipopolysaccharides results in increased expression of IGF1 mRNA] (PMID 16448778)
- Tretinoin inhibits the reaction [Lipopolysaccharides results in increased expression of IGF1 protein] (PMID 16448778)
- Tretinoin inhibits the reaction [nitrofen results in decreased expression of IGF1R mRNA] (PMID 21433279)
- Tretinoin inhibits the reaction [nitrofen results in decreased expression of IGF1R protein] (PMID 21433279)
- Tretinoin inhibits the reaction [Lipopolysaccharides results in increased expression of IGF2 mRNA] (PMID 16448778)
- Tretinoin inhibits the reaction [Lipopolysaccharides results in increased expression of IGF2 protein] (PMID 16448778)
- Tretinoin inhibits the reaction [nitrofen results in decreased expression of IGF2 protein] (PMID 24352370)
- Tretinoin inhibits the reaction [nitrofen results in decreased expression of IGF2R mRNA] (PMID 21433279)
- Tretinoin affects the reaction [Oxygen affects the secretion of IGFBP2 protein] (PMID 16055936)
- Tretinoin affects the reaction [Oxygen affects the secretion of IGFBP3 protein] (PMID 16055936)
- IL1B protein promotes the reaction [Tretinoin affects the localization of RARA protein] (PMID 17078027)
- IL1B protein promotes the reaction [Tretinoin affects the localization of RXRB protein] (PMID 17078027)
- IL1B protein promotes the reaction [Tretinoin results in increased expression of RARB protein] (PMID 11171635)
- IL1B protein promotes the reaction [Tretinoin results in increased expression of RXRB protein] (PMID 11171635)
- Tretinoin inhibits the reaction [Mercuric Chloride results in increased expression of IL1B mRNA] (PMID 17250768)
- Tretinoin inhibits the reaction [Ursodeoxycholic Acid results in decreased expression of IL1B mRNA] (PMID 21274875)
- Ursodeoxycholic Acid inhibits the reaction [Tretinoin results in decreased expression of IL1B mRNA] (PMID 21274875)
- Tretinoin inhibits the reaction [nitrofen results in decreased expression of INSR mRNA] (PMID 21433279)
- Ro 41-5253 inhibits the reaction [Tretinoin results in decreased expression of IREB2 mRNA] (PMID 22154532)
- Tretinoin inhibits the reaction [Mercuric Chloride results in increased expression of ITGA4 mRNA] (PMID 17250768)
- Ursodeoxycholic Acid inhibits the reaction [Tretinoin results in decreased expression of KRT19 mRNA] (PMID 21274875)
